A drug

Properties
Formula: C19H21FN2O2
Exact mass: 328.1587
Mol weight: 328.38

Efficacy
Hypnotic

Targets
HTR2A

Pathways of the targets
Calcium signaling pathway (hsa04020)
Neuroactive ligand-receptor interaction (hsa04080)
Serotonergic synapse (hsa04726)

This drug is Eplivanserin (USAN/INN).
KEGG drug D10006

Classification
Target-based classification of drugs > G Protein-coupled receptors > Rhodopsin family > Serotonin > HTR2A

Comment
Treatment of insomnia

Cross-references
CAS: 130579-75-8
PubChem: 135626727
LigandBox: D10006
